Enzyme: (R)-amidase
EC 3.5.1.100
Class: Hydrolases > Acting on carbon-nitrogen bonds, other than peptide bonds > In linear amides
Systematic name: (R)-piperazine-2-carboxamide amidohydrolase
Also called: R-stereospecific amidase; R-amidase

Reaction:
- (1) (R)-piperazine-2-carboxamide + H2O = (R)-piperazine-2-carboxylate + NH3
- (2) beta-alaninamide + H2O = beta-alanine + NH3

Reactions in KEGG:
- (R)-Piperazine-2-carboxamide + H2O <=> (R)-Piperazine-2-carboxylate + Ammonia (R09647)
- beta-Alaninamide + H2O <=> beta-Alanine + Ammonia (R09648)

Substrates:
- (R)-piperazine-2-carboxamide; H2O; beta-alaninamide

Products:
- (R)-piperazine-2-carboxylate; NH3; beta-alanine

Comment:
- In addition (R)-piperidine-3-carboxamide is hydrolysed to (R)-piperidine-3-carboxylic acid and NH3, and (R)-N-tert-butylpiperazine-2-carboxamide is hydrolysed to (R)-piperazine-2-carboxylic acid and tert-butylamine with lower activity. The enzyme does not act on the other amide substrates which are hydrolysed by EC 3.5.1.4 (amidase).

Orthologs:
- (R)-amidase (ramA, K18540)

History:
- EC 3.5.1.100 created 2009, modified 2011

References:
- Komeda H et al. A novel R-stereoselective amidase from Pseudomonas sp. MCI3434 acting on piperazine-2-tert-butylcarboxamide. Eur J Biochem 271:1580-90 (2004) PMID:15066183
